Curated chemical-gene interactions, Comparative Toxicogenomics Database
Organism: Salmo salar

The compound binds to protein:
- ESR1 (PMID 11944962)

Compound: estradiol-17 beta-glucuronide (MeSH C025483)
